# Abacavir sulfate (JAN/USP)
KEGG drug D00891
Also called: Ziagen (TN)

[Properties]
* Formula: (C14H18N6O)2. H2SO4
* Exact mass: 670.2758
* Mol weight: 670.75

[Efficacy]
* Antiviral, Reverse transcriptase inhibitor

[Diseases]
* HIV-1 infection

[Targets]
* HIV-1 reverse transcriptase

[Pathways of the targets]
* Viral genome structure (ko03230)
* Viral replication (ko03240)
* Viral life cycle - HIV-1 (ko03250)
* Virion - Human immunodeficiency virus (ko03260)

[Class]
* Antiviral
* DG01890  Nucleoside reverse transcriptase inhibitor (NRTI)
* DG03107  Anti-HIV agent
* DG01656  HIV reverse transcriptase inhibitor

[Classification]
* Anatomical Therapeutic Chemical (ATC) classification > J ANTIINFECTIVES FOR SYSTEMIC USE > J05 ANTIVIRALS FOR SYSTEMIC USE > J05A DIRECT ACTING ANTIVIRALS > J05AF Nucleoside and nucleotide reverse transcriptase inhibitors > J05AF06 Abacavir
* USP drug classification > Antivirals > Anti-HIV Agents, Nucleoside and Nucleotide Reverse Transcriptase Inhibitors (NRTI) > Abacavir
* Therapeutic category of drugs in Japan > 6  Agents against pathologic organisms and parasites > 62  Chemotherapeutics > 625  Antivirals > 6250  Antivirals
* Drug groups > Antiviral > DG01890  Nucleoside reverse transcriptase inhibitor (NRTI) > DG00660  Abacavir
* Drug groups > Antiviral > DG03107  Anti-HIV agent > DG01656  HIV reverse transcriptase inhibitor > DG00660  Abacavir
* Drug classes > Antiviral > DG03107  Anti-HIV agent
* Antimicrobials > Antivirals > Genome replication inhibitor > HIV reverse transcriptase inhibitor
* New drug approvals in Europe [br08329.html] > European public assessment reports (EPAR) authorised medicine
* Pharmacogenomic biomarkers [br08341.html] > Polymorphisms and mutations affecting drug response

[Comment]
* Therapeutic category: 6250
* ATC code: J05AF06
* Chemical structure group: DG00660
* Product (DG00660): D00891<JP/US>
* Product (mixture): D08775<JP/US> D10600<JP/US> D10838<US>

[Cross-references]
* CAS: 188062-50-2
* PubChem: 7847955
* ChEBI: 2361
* LigandBox: D00891
* NIKKAJI: J2.208.842D
